MNXR195735: dimethylallyl-diphosphate:aspulvinone-E dimethylallyltransferase

Reaction: 2 diphosphate + aspulvinone H = 2 dimethylallyl diphosphate + aspulvinone E
Mass and charge balanced.
Compounds:
- diphosphate (MNXM11; chebi:33019), HO7P2, charge -3, SMILES [H]OP(=O)([O-])OP(=O)([O-])[O-]
- aspulvinone H (MNXM1369544; chebi:58013), C27H27O5, charge -1, SMILES CC(C)=CCC1=C(O)C=CC(/C=C2\OC(=O)C(C3=CC(CC=C(C)C)=C(O)C=C3)=C2[O-])=C1
- dimethylallyl diphosphate (MNXM132; chebi:57623), C5H9O7P2, charge -3, SMILES CC(C)=CCOP(=O)([O-])OP(=O)([O-])[O-]
- aspulvinone E (MNXM1369542; chebi:58240), C17H11O5, charge -1, SMILES O=C1O/C(=C\C2=CC=C(O)C=C2)C([O-])=C1C1=CC=C(O)C=C1
EC numbers: 2.5.1.35 (aspulvinone dimethylallyltransferase)

The same reaction in each source database:
- KEGG R03799 (dimethylallyl-diphosphate:aspulvinone-E dimethylallyltransferase): 2 Dimethylallyl diphosphate + Aspulvinone E <=> 2 Diphosphate + Aspulvinone H
- MetaCyc ASPULVINONE-DIMETHYLALLYLTRANSFERASE-RXN: 2 prenyl diphosphate + aspulvinone E => aspulvinone H + 2 diphosphate
- Rhea 13809: aspulvinone E + 2 dimethylallyl diphosphate = aspulvinone H + 2 diphosphate
